cis-3-Chloroacrylic acid
KEGG compound C06615

## Properties
- Formula: C3H3ClO2
- Exact mass: 105.9822
- Mol weight: 106.51

## Reactions
- cis-3-Chloroallyl aldehyde + H2O <=> cis-3-Chloroacrylic acid + 2 H+ (R05238, EC 1.2.1.3)
- cis-3-Chloroacrylic acid + H2O <=> Hydrochloric acid + 3-Oxopropanoate (R05372, EC 3.8.1.-)

## Pathways
- Chloroalkane and chloroalkene degradation (map00625)
- Metabolic pathways (map01100)
- Microbial metabolism in diverse environments (map01120)

## Cross-references
- CAS: 1609-93-4
- PubChem: 8841
- NIKKAJI: J1.773F
